Acute myeloid leukemia
KEGG network variation map nt06275, Homo sapiens
Category: Disease view; Cancer

Members:
  KITLG-KIT-RAS-ERK signaling pathway (N00215): KITLG -> KIT -> GRB2 -> SOS -> RAS -> RAF -> MEK -> ERK
  Mutation-activated KIT to RAS-ERK signaling pathway (N00003): KIT* -> GRB2 -> SOS -> RAS -> RAF -> MEK -> ERK
  FLT3LG-FLT3-RAS-ERK signaling pathway (N00217): FLT3LG -> FLT3 -> GRB2 -> SOS -> RAS -> RAF -> MEK -> ERK
  Duplication or mutation-activated FLT3 to RAS-ERK signaling pathway (N00004): FLT3* -> GRB2 -> SOS -> RAS -> RAF -> MEK -> ERK
  Mutation-activated KRAS/NRAS to ERK signaling pathway (N00012): (KRAS*,NRAS*) -> RAF -> MEK -> ERK -> CCND1
  KITLG-KIT-PI3K signaling pathway (N00045): KITLG -> KIT -> PI3K -> PIP3 -> AKT -> MTOR -> S6K
  Mutation-activated KIT to PI3K signaling pathway (N00046): KIT* -> PI3K -> PIP3 -> AKT -| BAD
  FLT3LG-FLT3-RAS-PI3K signaling pathway (N00218): FLT3LG -> FLT3 -> GRB2 -> SOS -> RAS -> PI3K -> PIP3 -> AKT -> MTOR
  Duplication or mutation-activated FLT3 to RAS-PI3K signaling pathway (N00031): FLT3* -> GRB2 -> SOS -> RAS -> PI3K -> PIP3 -> AKT -| BAD
  Mutation-activated KRAS/NRAS to PI3K signaling pathway (N00032): (KRAS*,NRAS*) -> PI3K -> PIP3 -> AKT -| BAD
  FLT3LG-FLT3-STAT5 signaling pathway (N00219): FLT3LG -> FLT3 -> STAT5
  Duplication or mutation-activated FLT3 to Jak-STAT signaling pathway (N00054): FLT3* -> STAT5 => PIM1/2
  Mutation-inactivated RUNX1 to transcription (N00116): RUNX1* // (CSF1R,MPO,CSF2,IL3)
  AML1-ETO fusion to CEBPA-mediated transcription (N00111): AML1-ETO -| CEBPA => PER2
  AML1-ETO fusion to PU.1-mediated transcription (N00112): AML1-ETO -| SPI1 => (CD14,ITGAM,FCGR1A)
  AML1-ETO fusion to transcriptional activtion (N00108): AML1-ETO => JUP
  PML-RARA fusion to transcriptional activtion (N00109): PML-RARA => (JUP,CCNA1)
  PML-RARA fusion to transcriptional repression (N00113): PML-RARA =| (CEBPE,BCL2A1)
  PLZF-RARA fusion to transcriptional activtion (N00110): PLZF-RARA => (JUP,CCNA1,MYC)
  PLZF-RARA fusion to transcriptional repression (N00114): PLZF-RARA =| DUSP6

Diseases:
  Acute myeloid leukemia (H00003)

Cross-references:
  PATH: hsa05221
